L-serine biosynthesis in Flavobacterium psychrophilum (strain ATCC 49511 / DSM 21280 / CIP 103535 / JIP02/86)

Class: Amino-acid biosynthesis

Sub-pathway: L-serine from 3-phospho-D-glycerate
Step 2 of 3: Phosphoserine aminotransferase, gene serC (FP0640), UniProt A6GXC2, EC 2.6.1.52
  O-phospho-L-serine + 2-oxoglutarate = 3-phosphooxypyruvate + L-glutamate [RHEA:14329]
  4-(phosphooxy)-L-threonine + 2-oxoglutarate = (R)-3-hydroxy-2-oxo-4-phosphooxybutanoate + L-glutamate [RHEA:16573]
  Cofactors: pyridoxal 5'-phosphate
  Location: Cytoplasm
  Evidence for the pathway: by sequence model
